Curated chemical-gene interactions, Comparative Toxicogenomics Database
Organism: Mus musculus

Interactions in context:
- [alpha-ketoisocaproic acid co-treated with the compound] inhibits the reaction [Palmitates results in decreased expression of SLC2A4 mRNA] (PMID 21802492)

Compound: monomethyl succinate (MeSH C041105)
